ginsenoside Rg3
Homo sapiens, Comparative Toxicogenomics Database, MeSH C097367

Ginsenoside Rg3 results in decreased expression of mRNA:
- ABCG2, AREG, CCN1, CCN2, EPCAM, KIT, KLF4, MYC, NANOG, POU5F1, PROM1, SALL4, SOX2, THY1, WWTR1, YAP1 (PMID 31916386)
- BIRC5 (PMID 19778801)

Ginsenoside Rg3 results in increased expression of mRNA:
- LATS1, LATS2, STK3, STK4 (PMID 31916386)

Ginsenoside Rg3 results in decreased expression of protein:
- FUT4, HSF1 (PMID 26427350)
- BIRC5 (PMID 19778801)

Ginsenoside Rg3 results in increased cleavage of protein:
- CASP3, PARP1 (PMID 22101440)

Ginsenoside Rg3 results in increased degradation of protein:
- AR (PMID 22101440)

Ginsenoside Rg3 affects the phosphorylation of protein:
- EGFR (PMID 25824408)

Interactions in context:
- XMU-MP-1 inhibits the reaction [ginsenoside Rg3 results in decreased expression of ABCG2 mRNA] (PMID 31916386)
- 2-(1,3-benzodioxol-5-yl)-N-(5-methyl-4-(1-(2-methylbenzoyl)-2,3-dihydroindol-5-yl)-1,3-thiazol-2-yl)acetamide inhibits the reaction [ginsenoside Rg3 inhibits the reaction [Glucose results in increased phosphorylation of AKT1 protein]] (PMID 39579577)
- ginsenoside Rg3 inhibits the reaction [Glucose results in increased phosphorylation of AKT1 protein] (PMID 39579577)
- ginsenoside Rg3 inhibits the reaction [Testosterone results in increased expression of AR protein] (PMID 22101440)
- 2-(1,3-benzodioxol-5-yl)-N-(5-methyl-4-(1-(2-methylbenzoyl)-2,3-dihydroindol-5-yl)-1,3-thiazol-2-yl)acetamide inhibits the reaction [ginsenoside Rg3 inhibits the reaction [Glucose results in increased expression of ATF4 protein]] (PMID 39579577)
- ginsenoside Rg3 inhibits the reaction [Glucose results in increased expression of ATF4 protein] (PMID 39579577)
- ginsenoside Rg3 promotes the reaction [Acetylcysteine inhibits the reaction [Glucose results in increased expression of ATF4 protein]] (PMID 39579577)
- 2-(1,3-benzodioxol-5-yl)-N-(5-methyl-4-(1-(2-methylbenzoyl)-2,3-dihydroindol-5-yl)-1,3-thiazol-2-yl)acetamide inhibits the reaction [ginsenoside Rg3 inhibits the reaction [Glucose results in increased expression of BAX protein]] (PMID 39579577)
- ginsenoside Rg3 inhibits the reaction [cagA protein, Helicobacter pylori results in decreased expression of BAX protein] (PMID 26427350)
- ginsenoside Rg3 inhibits the reaction [Glucose results in increased expression of BAX protein] (PMID 39579577)
- ginsenoside Rg3 inhibits the reaction [cagA protein, Helicobacter pylori results in increased expression of BCL2 protein] (PMID 26427350)
- [Plant Extracts co-treated with Terpenes co-treated with ginsenoside Rg3] inhibits the reaction [Chlorodiphenyl (54% Chlorine) results in decreased expression of BDNF protein] (PMID 24394491)
- [staurosporine aglycone binds to and results in decreased activity of NTRK2 protein] inhibits the reaction [[Plant Extracts co-treated with Terpenes co-treated with ginsenoside Rg3] inhibits the reaction [Chlorodiphenyl (54% Chlorine) results in decreased expression of BDNF protein]] (PMID 24394491)
- 3-methyladenine inhibits the reaction [ginsenoside Rg3 inhibits the reaction [Cisplatin results in decreased expression of BECN1 protein]] (PMID 34423507)
- ginsenoside Rg3 inhibits the reaction [Cisplatin results in decreased expression of BECN1 protein] (PMID 34423507)
- ginsenoside Rg3 inhibits the reaction [Cisplatin results in increased expression of CASP1 protein] (PMID 34423507)
- 2-(1,3-benzodioxol-5-yl)-N-(5-methyl-4-(1-(2-methylbenzoyl)-2,3-dihydroindol-5-yl)-1,3-thiazol-2-yl)acetamide inhibits the reaction [ginsenoside Rg3 inhibits the reaction [Glucose results in increased cleavage of CASP12 protein]] (PMID 39579577)
- ginsenoside Rg3 inhibits the reaction [Glucose results in increased cleavage of CASP12 protein] (PMID 39579577)
- ginsenoside Rg3 promotes the reaction [Acetylcysteine inhibits the reaction [Glucose results in increased cleavage of CASP12 protein]] (PMID 39579577)
- 2-(1,3-benzodioxol-5-yl)-N-(5-methyl-4-(1-(2-methylbenzoyl)-2,3-dihydroindol-5-yl)-1,3-thiazol-2-yl)acetamide inhibits the reaction [ginsenoside Rg3 inhibits the reaction [Glucose results in increased cleavage of CASP3 protein]] (PMID 39579577)
- [ginsenoside Rg3 co-treated with osimertinib] results in increased cleavage of CASP3 protein (PMID 31916386)
- ginsenoside Rg3 inhibits the reaction [cagA protein, Helicobacter pylori results in decreased cleavage of CASP3 protein] (PMID 26427350)
- ginsenoside Rg3 inhibits the reaction [Glucose results in increased cleavage of CASP3 protein] (PMID 39579577)
- ginsenoside Rg3 inhibits the reaction [cagA protein, Helicobacter pylori results in decreased cleavage of CASP8 protein] (PMID 26427350)
- 2-(1,3-benzodioxol-5-yl)-N-(5-methyl-4-(1-(2-methylbenzoyl)-2,3-dihydroindol-5-yl)-1,3-thiazol-2-yl)acetamide inhibits the reaction [ginsenoside Rg3 inhibits the reaction [Glucose results in increased cleavage of CASP9 protein]] (PMID 39579577)
- ginsenoside Rg3 inhibits the reaction [cagA protein, Helicobacter pylori results in decreased cleavage of CASP9 protein] (PMID 26427350)
- ginsenoside Rg3 inhibits the reaction [Glucose results in increased cleavage of CASP9 protein] (PMID 39579577)
- ginsenoside Rg3 inhibits the reaction [Glucose results in decreased expression of CAT protein] (PMID 39579577)
- ginsenoside Rg3 analog inhibits the reaction [TGFB1 protein results in decreased expression of CDH1 protein] (PMID 24793912)
- 2-(1,3-benzodioxol-5-yl)-N-(5-methyl-4-(1-(2-methylbenzoyl)-2,3-dihydroindol-5-yl)-1,3-thiazol-2-yl)acetamide inhibits the reaction [ginsenoside Rg3 inhibits the reaction [Glucose results in increased expression of CYCS protein]] (PMID 39579577)
- ginsenoside Rg3 inhibits the reaction [Glucose results in increased expression of CYCS protein] (PMID 39579577)
- 2-(1,3-benzodioxol-5-yl)-N-(5-methyl-4-(1-(2-methylbenzoyl)-2,3-dihydroindol-5-yl)-1,3-thiazol-2-yl)acetamide inhibits the reaction [ginsenoside Rg3 inhibits the reaction [Glucose results in increased expression of DDIT3 protein]] (PMID 39579577)
- [ginsenoside Rg3 co-treated with Acetylcysteine] inhibits the reaction [Glucose results in increased expression of DDIT3 protein] (PMID 39579577)
- ginsenoside Rg3 inhibits the reaction [Glucose results in increased expression of DDIT3 protein] (PMID 39579577)
- EGF protein promotes the reaction [ginsenoside Rg3 affects the phosphorylation of EGFR protein] (PMID 25824408)
- ginsenoside Rg3 inhibits the reaction [EGF protein promotes the reaction [EGFR protein binds to EGFR protein]] (PMID 25824408)
- ginsenoside Rg3 results in decreased expression of and affects the localization of EGFR protein (PMID 25824408)
- 2-(1,3-benzodioxol-5-yl)-N-(5-methyl-4-(1-(2-methylbenzoyl)-2,3-dihydroindol-5-yl)-1,3-thiazol-2-yl)acetamide inhibits the reaction [ginsenoside Rg3 inhibits the reaction [Glucose results in increased phosphorylation of EIF2AK3 protein]] (PMID 39579577)
- [Acetylcysteine co-treated with ginsenoside Rg3] inhibits the reaction [Glucose results in increased phosphorylation of EIF2AK3 protein] (PMID 39579577)
- ginsenoside Rg3 inhibits the reaction [Glucose results in increased phosphorylation of EIF2AK3 protein] (PMID 39579577)
- ginsenoside Rg3 inhibits the reaction [cagA protein, Helicobacter pylori results in increased expression of FUT4 protein] (PMID 26427350)
- 2-(1,3-benzodioxol-5-yl)-N-(5-methyl-4-(1-(2-methylbenzoyl)-2,3-dihydroindol-5-yl)-1,3-thiazol-2-yl)acetamide inhibits the reaction [ginsenoside Rg3 inhibits the reaction [Glucose results in decreased expression of HMOX1 protein]] (PMID 39579577)
- Acetylcysteine promotes the reaction [ginsenoside Rg3 inhibits the reaction [Glucose results in decreased expression of HMOX1 protein]] (PMID 39579577)
- ginsenoside Rg3 inhibits the reaction [Glucose results in decreased expression of HMOX1 protein] (PMID 39579577)
- ginsenoside Rg3 inhibits the reaction [cagA protein, Helicobacter pylori results in increased expression of HSF1 protein] (PMID 26427350)
- 2-(1,3-benzodioxol-5-yl)-N-(5-methyl-4-(1-(2-methylbenzoyl)-2,3-dihydroindol-5-yl)-1,3-thiazol-2-yl)acetamide inhibits the reaction [ginsenoside Rg3 inhibits the reaction [Glucose results in increased expression of HSPA5 protein]] (PMID 39579577)
- [Acetylcysteine co-treated with ginsenoside Rg3] inhibits the reaction [Glucose results in increased expression of HSPA5 protein] (PMID 39579577)
- ginsenoside Rg3 inhibits the reaction [Glucose results in increased expression of HSPA5 protein] (PMID 39579577)
- ginsenoside Rg3 inhibits the reaction [Cisplatin results in increased expression of IL1B protein] (PMID 34423507)
- ginsenoside Rg3 inhibits the reaction [Galactose results in increased secretion of IL6 protein] (PMID 29412148)
- ginsenoside Rg3 inhibits the reaction [Testosterone results in increased expression of KLK3 mRNA] (PMID 22101440)
- ginsenoside Rg3 inhibits the reaction [Testosterone results in increased expression of KLK3 protein] (PMID 22101440)
- [ginsenoside Rg3 co-treated with osimertinib] results in decreased expression of MKI67 protein (PMID 31916386)
- ginsenoside Rg3 analog inhibits the reaction [TGFB1 protein results in increased expression of and results in increased activity of MMP2 protein] (PMID 24793912)
- ginsenoside Rg3 analog inhibits the reaction [TGFB1 protein results in increased expression of MMP2 mRNA] (PMID 24793912)
- 3-methyladenine inhibits the reaction [ginsenoside Rg3 inhibits the reaction [Cisplatin results in increased expression of NLRP3 protein]] (PMID 34423507)
- ginsenoside Rg3 inhibits the reaction [Cisplatin results in increased expression of NLRP3 protein] (PMID 34423507)
- [staurosporine aglycone binds to and results in decreased activity of NTRK2 protein] inhibits the reaction [[Plant Extracts co-treated with Terpenes co-treated with ginsenoside Rg3] results in decreased susceptibility to Chlorodiphenyl (54% Chlorine)] (PMID 24394491)
- [staurosporine aglycone binds to and results in decreased activity of NTRK2 protein] results in decreased susceptibility to [Plant Extracts co-treated with Terpenes co-treated with ginsenoside Rg3] (PMID 24394491)
- 2-(1,3-benzodioxol-5-yl)-N-(5-methyl-4-(1-(2-methylbenzoyl)-2,3-dihydroindol-5-yl)-1,3-thiazol-2-yl)acetamide inhibits the reaction [ginsenoside Rg3 inhibits the reaction [Glucose results in decreased expression of OCLN protein]] (PMID 39579577)
- [ginsenoside Rg3 co-treated with Acetylcysteine] inhibits the reaction [Glucose results in decreased expression of OCLN protein] (PMID 39579577)
- ginsenoside Rg3 inhibits the reaction [Glucose results in decreased expression of OCLN protein] (PMID 39579577)
- ginsenoside Rg3 analog inhibits the reaction [TGFB1 protein results in increased cleavage of PARP1 protein] (PMID 24793912)
- [ginsenoside Rg3 co-treated with osimertinib] results in increased cleavage of PARP1 protein (PMID 31916386)
- ginsenoside Rg3 inhibits the reaction [cagA protein, Helicobacter pylori results in decreased cleavage of PARP1 protein] (PMID 26427350)
- XMU-MP-1 inhibits the reaction [ginsenoside Rg3 results in decreased expression of PROM1 mRNA] (PMID 31916386)
- 3-methyladenine inhibits the reaction [ginsenoside Rg3 inhibits the reaction [Cisplatin results in increased expression of PYCARD protein]] (PMID 34423507)
- ginsenoside Rg3 inhibits the reaction [Cisplatin results in increased expression of PYCARD protein] (PMID 34423507)
- ginsenoside Rg3 analog inhibits the reaction [TGFB1 protein results in increased phosphorylation of SMAD2 protein] (PMID 24793912)
- ginsenoside Rg3 analog inhibits the reaction [TGFB1 protein results in increased expression of SNAI1 mRNA] (PMID 24793912)
- ginsenoside Rg3 analog inhibits the reaction [TGFB1 protein results in increased expression of SNAI1 protein] (PMID 24793912)
- ginsenoside Rg3 inhibits the reaction [cagA protein, Helicobacter pylori results in decreased expression of SP1 protein] (PMID 26427350)
- 3-methyladenine affects the reaction [ginsenoside Rg3 affects the reaction [Cisplatin affects the expression of SQSTM1 protein]] (PMID 34423507)
- ginsenoside Rg3 affects the reaction [Cisplatin affects the expression of SQSTM1 protein] (PMID 34423507)
- ginsenoside Rg3 analog inhibits the reaction [TGFB1 protein results in increased expression of VIM protein] (PMID 24793912)
- 2-(1,3-benzodioxol-5-yl)-N-(5-methyl-4-(1-(2-methylbenzoyl)-2,3-dihydroindol-5-yl)-1,3-thiazol-2-yl)acetamide inhibits the reaction [ginsenoside Rg3 inhibits the reaction [Glucose results in decreased expression of TJP1 protein]] (PMID 39579577)
- [Acetylcysteine co-treated with ginsenoside Rg3] inhibits the reaction [Glucose results in decreased expression of TJP1 protein] (PMID 39579577)
- ginsenoside Rg3 inhibits the reaction [Glucose results in decreased expression of TJP1 protein] (PMID 39579577)
- 2-(1,3-benzodioxol-5-yl)-N-(5-methyl-4-(1-(2-methylbenzoyl)-2,3-dihydroindol-5-yl)-1,3-thiazol-2-yl)acetamide inhibits the reaction [ginsenoside Rg3 inhibits the reaction [Glucose results in increased expression of VEGFA protein]] (PMID 39579577)
- Acetylcysteine promotes the reaction [ginsenoside Rg3 inhibits the reaction [Glucose results in increased expression of VEGFA protein]] (PMID 39579577)
- ginsenoside Rg3 inhibits the reaction [Glucose results in increased expression of VEGFA protein] (PMID 39579577)

Effects on cell and tissue processes:
- ginsenoside Rg3 results in decreased aldehyde dehydrogenase [NAD(P)+] activity, in Lung, Cell Line, Tumor, Spheroids, Cellular (PMID 31916386)
- XMU-MP-1 inhibits the reaction [ginsenoside Rg3 results in decreased aldehyde dehydrogenase [NAD(P)+] activity], in Lung, Cell Line, Tumor, Spheroids, Cellular (PMID 31916386)
- 3-methyladenine inhibits the reaction [ginsenoside Rg3 inhibits the reaction [Cisplatin results in increased apoptotic process]], in Kidney Tubules, Cell Line (PMID 34423507)
- ginsenoside Rg3 inhibits the reaction [Cisplatin results in increased apoptotic process], in Kidney Tubules, Cell Line (PMID 34423507)
- ginsenoside Rg3 inhibits the reaction [Glucose results in increased apoptotic process], in Retina, Endothelial Cells (PMID 39579577)
- ginsenoside Rg3 results in increased apoptotic process, in Lung, Cell Line, Tumor (PMID 25824408)
- ginsenoside Rg3 results in increased apoptotic process, in MCF-7 Cells, Stem Cells (PMID 39561883)
- ginsenoside Rg3 results in increased apoptotic process, in MDA-MB-231 Cells, Stem Cells (PMID 39561883)
- [Plant Extracts co-treated with Terpenes co-treated with ginsenoside Rg3] inhibits the reaction [Chlorodiphenyl (54% Chlorine) affects brain-derived neurotrophic factor receptor signaling pathway], in Cell Line, Tumor (PMID 24394491)
- ginsenoside Rg3 results in decreased cell-cell adhesion, in MCF-7 Cells, Spheroids, Cellular (PMID 39561883)
- ginsenoside Rg3 results in decreased cell-cell adhesion, in MDA-MB-231 Cells, Spheroids, Cellular (PMID 39561883)
- [ginsenoside Rg3 results in decreased cell-cell adhesion] which affects the localization of YAP1 protein, in MCF-7 Cells, Spheroids, Cellular (PMID 39561883)
- [ginsenoside Rg3 results in decreased cell-cell adhesion] which results in decreased expression of AJUBA mRNA, in MCF-7 Cells, Spheroids, Cellular (PMID 39561883)
- [ginsenoside Rg3 results in decreased cell-cell adhesion] which results in decreased expression of ALDH1A1 mRNA, in MCF-7 Cells, Spheroids, Cellular (PMID 39561883)
- [ginsenoside Rg3 results in decreased cell-cell adhesion] which results in decreased expression of ALDH1A1 protein, in MCF-7 Cells, Spheroids, Cellular (PMID 39561883)
- [ginsenoside Rg3 results in decreased cell-cell adhesion] which results in decreased expression of and results in increased phosphorylation of YAP1 protein, in MCF-7 Cells, Spheroids, Cellular (PMID 39561883)
- [ginsenoside Rg3 results in decreased cell-cell adhesion] which results in decreased expression of CCN2 mRNA, in MCF-7 Cells, Spheroids, Cellular (PMID 39561883)
- [ginsenoside Rg3 results in decreased cell-cell adhesion] which results in decreased expression of CCN2 protein, in MCF-7 Cells, Spheroids, Cellular (PMID 39561883)
- [ginsenoside Rg3 results in decreased cell-cell adhesion] which results in decreased expression of CD44 mRNA, in MCF-7 Cells, Spheroids, Cellular (PMID 39561883)
- [ginsenoside Rg3 results in decreased cell-cell adhesion] which results in decreased expression of CDH1 mRNA, in MCF-7 Cells, Spheroids, Cellular (PMID 39561883)
- [ginsenoside Rg3 results in decreased cell-cell adhesion] which results in decreased expression of CDH1 protein, in MCF-7 Cells, Spheroids, Cellular (PMID 39561883)
- [ginsenoside Rg3 results in decreased cell-cell adhesion] which results in decreased expression of EGFR mRNA, in MCF-7 Cells, Spheroids, Cellular (PMID 39561883)
- [ginsenoside Rg3 results in decreased cell-cell adhesion] which results in decreased expression of IL6 mRNA, in MCF-7 Cells, Spheroids, Cellular (PMID 39561883)
- [ginsenoside Rg3 results in decreased cell-cell adhesion] which results in decreased expression of IL6 protein, in MCF-7 Cells, Spheroids, Cellular (PMID 39561883)
- [ginsenoside Rg3 results in decreased cell-cell adhesion] which results in decreased expression of MYC mRNA, in MCF-7 Cells, Spheroids, Cellular (PMID 39561883)
- [ginsenoside Rg3 results in decreased cell-cell adhesion] which results in decreased expression of MYC protein, in MCF-7 Cells, Spheroids, Cellular (PMID 39561883)
- [ginsenoside Rg3 results in decreased cell-cell adhesion] which results in decreased expression of NANOG mRNA, in MCF-7 Cells, Spheroids, Cellular (PMID 39561883)
- [ginsenoside Rg3 results in decreased cell-cell adhesion] which results in decreased expression of NANOG protein, in MCF-7 Cells, Spheroids, Cellular (PMID 39561883)
- [ginsenoside Rg3 results in decreased cell-cell adhesion] which results in decreased expression of NFKB1 mRNA, in MCF-7 Cells, Spheroids, Cellular (PMID 39561883)
- [ginsenoside Rg3 results in decreased cell-cell adhesion] which results in decreased expression of SOX2 mRNA, in MCF-7 Cells, Spheroids, Cellular (PMID 39561883)
- [ginsenoside Rg3 results in decreased cell-cell adhesion] which results in decreased expression of SOX2 protein, in MCF-7 Cells, Spheroids, Cellular (PMID 39561883)
- [ginsenoside Rg3 results in decreased cell-cell adhesion] which results in decreased expression of STAT3 mRNA, in MCF-7 Cells, Spheroids, Cellular (PMID 39561883)
- ginsenoside Rg3 inhibits the reaction [Vanadates results in decreased cell-cell signaling], in Human Umbilical Vein Endothelial Cells, Cell Line (PMID 11488454)
- ginsenoside Rg3 results in decreased cell chemotaxis, in Hep G2 Cells (PMID 26054451)
- ginsenoside Rg3 analog inhibits the reaction [TGFB1 protein results in increased cell migration], in Lung, Cell Line, Tumor (PMID 24793912)
- ginsenoside Rg3 results in decreased cell population proliferation, in Lung, Cell Line, Tumor (PMID 25824408)
- 3-methyladenine inhibits the reaction [ginsenoside Rg3 inhibits the reaction [Cisplatin results in decreased cellular metabolic process]], in Kidney Tubules, Cell Line (PMID 34423507)
- ginsenoside Rg3 inhibits the reaction [Cisplatin results in decreased cellular metabolic process], in Kidney Tubules, Cell Line (PMID 34423507)
- ginsenoside Rg3 inhibits the reaction [Glucose results in decreased cellular metabolic process], in Retina, Endothelial Cells (PMID 39579577)
- ginsenoside Rg3 promotes the reaction [osimertinib results in decreased cellular metabolic process], in Lung, Cell Line, Tumor (PMID 31916386)
- ginsenoside Rg3 results in decreased cellular metabolic process, in Lung, Cell Line, Tumor, Spheroids, Cellular (PMID 31916386)
- ginsenoside Rg3 results in decreased cellular metabolic process, in Lung, Cell Line, Tumor (PMID 31916386)
- ginsenoside Rg3 results in decreased cellular metabolic process, in MCF-7 Cells, Spheroids, Cellular (PMID 39561883)
- ginsenoside Rg3 results in decreased cellular metabolic process, in MDA-MB-231 Cells, Spheroids, Cellular (PMID 39561883)
- [ginsenoside Rg3 results in increased susceptibility to osimertinib] which results in decreased cellular metabolic process, in Lung, Cell Line, Tumor, Spheroids, Cellular (PMID 31916386)
- XMU-MP-1 inhibits the reaction [ginsenoside Rg3 promotes the reaction [osimertinib results in decreased cellular metabolic process]], in Lung, Cell Line, Tumor (PMID 31916386)
- ginsenoside Rg3 results in increased cellular response to chemical stress, in HeLa Cells, MDA-MB-231 Cells (PMID 28534845)
- ginsenoside Rg3 analog inhibits the reaction [TGFB1 protein results in increased epithelial to mesenchymal transition], in Lung, Cell Line, Tumor (PMID 24793912)
- ginsenoside Rg3 inhibits the reaction [[Glucose results in increased lipid oxidation] which results in increased abundance of Malondialdehyde], in Retina, Endothelial Cells (PMID 39579577)
- ginsenoside Rg3 inhibits the reaction [[Glucose affects regulation of mitochondrial membrane potential] which results in increased membrane depolarization], in Retina, Endothelial Cells, Mitochondria (PMID 39579577)
- ginsenoside Rg3 results in increased negative regulation of cell population proliferation, in HeLa Cells, MDA-MB-231 Cells (PMID 28534845)
- [Plant Extracts co-treated with Terpenes co-treated with ginsenoside Rg3] inhibits the reaction [Chlorodiphenyl (54% Chlorine) affects neurotrophin TRK receptor signaling pathway], in Cell Line, Tumor (PMID 24394491)
- ginsenoside Rg3 results in increased positive regulation of apoptotic process, in Stomach, Cell Line, Tumor (PMID 26427350)
- ginsenoside Rg3 results in decreased positive regulation of cell migration, in Hep G2 Cells (PMID 26054451)
- ginsenoside Rg3 results in decreased positive regulation of cell population proliferation, in Hep G2 Cells (PMID 26054451)
- ginsenoside Rg3 inhibits the reaction [[Glucose results in increased reactive oxygen species metabolic process] which results in increased abundance of Reactive Oxygen Species], in Retina, Endothelial Cells (PMID 39579577)
- [Plant Extracts co-treated with Terpenes co-treated with ginsenoside Rg3] inhibits the reaction [Chlorodiphenyl (54% Chlorine) affects reactive oxygen species metabolic process], in Cell Line, Tumor (PMID 24394491)
- ginsenoside Rg3 analog inhibits the reaction [TGFB1 protein affects regulation of anoikis], in Lung, Cell Line, Tumor (PMID 24793912)
- ginsenoside Rg3 inhibits the reaction [Cisplatin affects regulation of mitochondrial membrane potential], in Kidney Tubules, Cell Line, Mitochondria (PMID 34423507)
- ginsenoside Rg3 results in decreased stem cell population maintenance, in Lung, Cell Line, Tumor, Spheroids, Cellular (PMID 31916386)
- [ginsenoside Rg3 results in increased susceptibility to osimertinib] which results in decreased stem cell population maintenance, in Lung, Cell Line, Tumor, Spheroids, Cellular (PMID 31916386)
- XMU-MP-1 inhibits the reaction [ginsenoside Rg3 results in decreased stem cell population maintenance], in Lung, Cell Line, Tumor, Spheroids, Cellular (PMID 31916386)
